Action of rucaparib according to [92]
Targeting VEGF, PARP, and FRα Pathways in Ovarian Cancer: Clinical Advances with Bevacizumab, Rucaparib, and Mirvetuximab Soravtansine. Piotr Kawczak, et al. J Clin Med. 2026 Mar;15(5). PMC12986000, F3

Mechanism of action of rucaparib according to [92]. PARP inhibitors such as rucaparib block the PARP enzyme needed to repair single-strand DNA breaks, causing these lesions to become double-strand breaks during replication that BRCA1/2-mutated, homologous-recombination-deficient (HRD) cells cannot repair using the homologous recombination repair (HRR) pathway, leading to lethal DNA damage accumulation and providing a selective therapeutic strategy that exploits cancer cells’ DNA-repair vulnerabilities
